BACH1 regulates key genes involved in central carbon metabolic pathways of cancer cells
A Novel Therapeutic Target, BACH1, Regulates Cancer Metabolism. Joselyn Padilla, et al. Cells. 2021 Mar;10(3):634. PMC8001775, Figure 3

BACH1 regulates key genes involved in central carbon metabolic pathways of cancer cells. BACH1 enhances glycolysis pathway by activating expression of HK2 and GAPDH mRNA, while it suppresses mitochondrial metabolism by inhibiting PDH activity through PDK regulation and expression of the subunit’s genes of mitochondrial ETC complex (I–V) that are coupled to the TCA cycle. (Abbreviations: Gly-3P; glyceraldehyde 3-phosphate, 1,3-BPG; 1, 3-bisphosphoglycerate, PEP; phosphoenol pyruvate, PDK; pyruvate dehydrogenase kinase, PDH; pyruvate dehydrogenase, aKG; alpha ketoglutarate, HK2; hexokinase, GAPDH; glyceraldehyde 3-phospho dehydrogenase, ETC; electron transport chain, TCA cycle; the citric acid cycle, Q: ubiquinone, C; cytochrome c, ATP; adenosine triphosphate, NADH; nicotinamide adenine dinucleotide, FADH2; flavin adenine dinucleotide 2).

Candidate Mus musculus genes, from OCR of the figure and alias matching: Gapdh, oe, H20
